# MetR regulon

Organism: Delftia acidovorans SPH-1
Source: RegPrecise 3
Regulator type: Transcription factor
Size: 1 genes in 1 operons
Method: comparative genomics reconstruction; positions are relative to the first gene's start codon

Regulated operons:
- metR. Site: ATGAATTTTTCTCAC at -19 (score 4.2). Genes: metR (Daci_5860): Homocysteine-responsive transcriptional regulator of methionine metabolism, LysR family.

Biological process: Methionine biosynthesis
Effector: Homocysteine
Regulator family: LysR
Regulator locus tag: Daci_5860
Regulog: MetR - Comamonadaceae
